Regulon: UxuR2 regulon
Organism: Bradyrhizobium japonicum USDA 110
Source: RegPrecise 3
Regulator type: Transcription factor
Size: 11 genes in 4 operons
Method: comparative genomics reconstruction; positions are relative to the first gene's start codon
Biological process: Galacturonate utilization
Regulator family: GntR/Others
Regulator locus tag: bll6835, bll3929
Regulog: UxuR2 - Rhizobiales

Regulated operons:
- uxuR2-3. Sites: AAACTGGTCAGTCCAAATT at -74 (score 5); AAATTGGTCTGACCAGCTT at -60 (score 5.5). Genes: uxuR2-3 (bll3929): Predicted transcriptional regulator for glucuronate/galacturonate utilization, GntR family.
- blr3930-blr3931-blr3932. Sites: AAGCTGGTCAGACCAATTT at -73 (score 5.5); AATTTGGACTGACCAGTTT at -59 (score 5). Genes: blr3930: aminotransferase; blr3931: blr3931; probable substrate-binding protein; blr3932: probable N,N-dimethylformamidase large subunit (EC 3.5.1.56).
- uxuB. Site: TAATTGGCCTTACCAATTG at -47 (score 5.7). Genes: uxuB (blr6836): D-mannonate oxidoreductase (EC 1.1.1.57).
- uxuR2-dctP-dctQ-dctM-idnD-uxuA2. Site: CAATTGGTAAGGCCAATTA at 10 (score 5.7). Genes: uxuR2 (bll6835): Predicted transcriptional regulator for glucuronate/galacturonate utilization, GntR family; dctP (bll6834): TRAP-type transport system, periplasmic component, predicted N-acetylneuraminate-binding protein; dctQ (bll6833): TRAP-type C4-dicarboxylate transport system, small permease component; dctM (bll6832): TRAP-type transport system, large permease component, predicted N-acetylneuraminate transporter; idnD (bll6831): L-idonate 5-dehydrogenase (EC 1.1.1.264); uxuA2 (bll6830): D-Mannonate dehydratase (EC 4.2.1.8).
